RHEA:86483: eicosanoate(out) = eicosanoate(in)

Left side:
- eicosanoate [icosanoate] (outside): CHEBI:32360; formula C20H39O2, charge -1; SMILES CCCCCCCCCCCCCCCCCCCC(=O)[O-]
Right side:
- eicosanoate [icosanoate] (inside): CHEBI:32360; formula C20H39O2, charge -1; SMILES CCCCCCCCCCCCCCCCCCCC(=O)[O-]
Reaction SMILES (left to right): CCCCCCCCCCCCCCCCCCCC(=O)[O-]>>CCCCCCCCCCCCCCCCCCCC(=O)[O-]
Status: approved, transport across a membrane, chemically balanced.
Specific form of: a long-chain fatty acid(out) = a long-chain fatty acid(in) (RHEA:39283)

Enzymes curated in Swiss-Prot (5 proteins, 5 organisms):
- Rattus norvegicus (Rat): Cd36, Platelet glycoprotein 4 (Q07969; experimental; PMID:18332148)
- Bos taurus (Bovine): CD36, Platelet glycoprotein 4 (P26201; by similarity)
- Homo sapiens (Human): CD36, Platelet glycoprotein 4 (P16671; by similarity)
- Mesocricetus auratus (Golden hamster): CD36, Platelet glycoprotein 4 (P70110; by similarity)
- Mus musculus (Mouse): Cd36, Platelet glycoprotein 4 (Q08857; curator inference; PMID:18332148)

Literature: PMID:18332148
